EC 2.5.1.118: beta-(isoxazolin-5-on-2-yl)-L-alanine synthase (BRENDA)
Reaction: O-acetyl-L-serine + isoxazolin-5-one = 3-(5-oxoisoxazolin-2-yl)-L-alanine + acetate
Class: Transferases > Transferring alkyl or aryl groups, other than methyl groups > Transferring alkyl or aryl groups, other than methyl groups (only sub-subclass identified to date)
MetaCyc pathways: N-3-oxalyl-L-2,3-diaminopropanoate biosynthesis

Protein in Lathyrus sativus: studied in [Ikegami 1996]
Natural substrates and products in Lathyrus sativus: O3-acetyl-L-serine + isoxazolin-5-one -> 3-(5-oxoisoxazolin-2-yl)-L-alanine + acetate (the enzyme also forms 3-(5-oxoisoxazolin-4-yl)-L-alanine in vitro (cf. EC 2.5.1.119). Only 3-(5-oxoisoxazolin-2-yl)-L-alanine is formed in vivo. 3-(5-oxoisoxazolin-2-yl)-L-alanine is the biosynthetic precursor of the neurotoxin N3-oxalyl-L-2,3-diaminopropanoic acid, the cause of lathyrism) [Ikegami 1996]
Substrates and products in Lathyrus sativus: O3-acetyl-L-serine + isoxazolin-5-one -> 3-(5-oxoisoxazolin-2-yl)-L-alanine + acetate (the enzyme also forms 3-(5-oxoisoxazolin-4-yl)-L-alanine in vitro (cf. EC 2.5.1.119). Only 3-(5-oxoisoxazolin-2-yl)-L-alanine is formed in vivo) [Ikegami 1996]
KM in Lathyrus sativus: 2.1 mM for O3-acetyl-L-serine (formation of 3-(5-oxoisoxazolin-2-yl)-L-alanine, pH and temperature not specified in the publication) [Ikegami 1996]; 3.8 mM for O3-acetyl-L-serine (formation of 3-(5-oxoisoxazolin-2-yl)-L-alanine, pH and temperature not specified in the publication) [Ikegami 1996]
Source tissue in Lathyrus sativus: leaf [Ikegami 1996]; seedling (etiolated) [Ikegami 1996]
pH optimum in Lathyrus sativus: 7.8-8 [Ikegami 1996]

Protein in Lathyrus odoratus: studied in [Ikegami 1996]
Natural substrates and products in Lathyrus odoratus: O3-acetyl-L-serine + isoxazolin-5-one -> 3-(5-oxoisoxazolin-2-yl)-L-alanine + acetate (the enzyme also forms 3-(5-oxoisoxazolin-4-yl)-L-alanine in vitro (cf. EC 2.5.1.119). Only 3-(5-oxoisoxazolin-2-yl)-L-alanine is formed in vivo. 3-(5-oxoisoxazolin-2-yl)-L-alanine is the biosynthetic precursor of the neurotoxin N3-oxalyl-L-2,3-diaminopropanoic acid, the cause of lathyrism) [Ikegami 1996]
Substrates and products in Lathyrus odoratus: O3-acetyl-L-serine + isoxazolin-5-one -> 3-(5-oxoisoxazolin-2-yl)-L-alanine + acetate (the enzyme also forms 3-(5-oxoisoxazolin-4-yl)-L-alanine in vitro (cf. EC 2.5.1.119). Only 3-(5-oxoisoxazolin-2-yl)-L-alanine is formed in vivo) [Ikegami 1996]
Source tissue in Lathyrus odoratus: seedling (etiolated) [Ikegami 1996]; shoot [Ikegami 1996]
pH optimum in Lathyrus odoratus: 7.8-8 [Ikegami 1996]

References:
[Ikegami 1996] Ikegami, F.; Kamiya, M.; Kuo, Y.H.; Lambein, F.; Murakoshi, I. Enzymatic synthesis of two isoxazolylalanine isomers by cysteine synthases in Lathyrus species (1996), Biol. Pharm. Bull., 19, 1214-1215.